GYP5 (SGD:S000006170)
Organism: Saccharomyces cerevisiae S288C
Type: Gene Ontology causal activity model

Annotated activities:
- GYP5 has GTPase activator activity [sequence similarity: PMID 12189143]
- GYP5 acts in endoplasmic reticulum to Golgi vesicle-mediated transport [mutant phenotype: PMID 15802519]
- GYP5 acts in vesicle-mediated transport [mutant phenotype: PMID 12189143]
Other statements:
- GYP5 (located in Golgi-associated vesicle) [direct assay: PMID 15331637]
- GYP5 (located in cellular bud neck) [direct assay: PMID 15331637]
- GYP5 (located in cellular bud tip) [direct assay: PMID 32015451]
- GYP5 (located in cytoplasm) [high throughput direct assay: PMID 22842922]
- GYP5 (located in cytosol) [high throughput direct assay: PMID 26928762]
- GYP5 (located in incipient cellular bud site) [direct assay: PMID 15331637]
- GYP5 (located in plasma membrane) [direct assay: PMID 15331637]